Reactions of EC class 1.5.1 outside named pathways (BKMS-react)

1. (2S)-2-{[1-(R)-carboxyethyl]amino}pentanoate + NAD+ + H2O = L-2-aminopentanoic acid + pyruvate + NADH + H+
   enzyme: Opine dehydrogenase (EC 1.5.1.28)
   note: natural substrates
   ids: KEGG R03732; MetaCyc 1.5.1.28-RXN; BRENDA BR11689
2. N-methyl-L-alanine + H2O + NADP+ = pyruvate + methylamine + NADPH + H+
   enzyme: thiomorpholine-carboxylate dehydrogenase (EC 1.5.1.25)
   note: natural substrates
   ids: KEGG R01584; MetaCyc N-METHYLALANINE-DEHYDROGENASE-RXN; BRENDA BR36865
3. N5-(L-1-carboxyethyl)-L-ornithine + NADP+ + H2O = L-ornithine + pyruvate + NADPH + H+
   enzyme: N5-(carboxyethyl)ornithine synthase (EC 1.5.1.24)
   note: natural substrates
   ids: KEGG R00666; MetaCyc 1.5.1.24-RXN; SABIO-RK 1046; BRENDA BR36898
4. NADH + H+ + a quinone = NAD+ + a hydroquinone
   enzyme: flavin reductase (NADPH) (EC 1.5.1.30)
   note: natural substrates
   ids: KEGG R07358; MetaCyc RXN0-6722,RXN0-7386_WOP; SABIO-RK 8635; BRENDA BR36985_WOP,BS259446
5. thiomorpholine 3-carboxylate + NADP+ = 3,4-dehydro-thiomorpholine-3-carboxylate + NADPH + H+
   enzyme: thiomorpholine-carboxylate dehydrogenase (EC 1.5.1.25)
   note: natural substrates
   ids: KEGG R04340; MetaCyc 1.5.1.25-RXN; BRENDA BR40535
6. thiomorpholine 3-carboxylate + NAD+ = 3,4-dehydro-thiomorpholine-3-carboxylate + NADH + H+
   enzyme: thiomorpholine-carboxylate dehydrogenase (EC 1.5.1.25)
   note: natural substrates
   ids: KEGG R04339; MetaCyc 1.5.1.25-RXN_WOP; BRENDA BR40535_WOP
7. reduced flavin + NAD+ = flavin + NADH + H+
   enzyme: flavin reductase (NADH) (EC 1.5.1.36)
   note: natural substrates, generic
   ids: MetaCyc RXN-12446; BRENDA BR49640
8. reduced coenzyme F420 + NADP+ = oxidized coenzyme F420 + NADPH + H+
   enzyme: 8-hydroxy-5-deazaflavin:NADPH oxidoreductase (EC 1.5.1.40)
   note: natural substrates, generic, protein
   ids: MetaCyc RXN-12450; BRENDA BR49681
9. FADH2 + NAD+ = FAD + NADH + H+
   enzyme: flavin reductase (NADPH) (EC 1.5.1.30); flavin reductase (NADH) (EC 1.5.1.36); FAD reductase (NADH) (EC 1.5.1.37); riboflavin reductase [NAD(P)H] (EC 1.5.1.41); FMN reductase (NADH) (EC 1.5.1.42); FAD reductase [NAD(P)H] (EC 1.5.1.45)
   note: natural substrates
   ids: MetaCyc RXN-13750_WOP,RXN-8506; SABIO-RK 7290; BRENDA BR49750
10. reduced riboflavin + NAD+ = riboflavin + NADH + H+
   enzyme: flavin reductase (NADPH) (EC 1.5.1.30); flavin reductase (NADH) (EC 1.5.1.36); FAD reductase (NADH) (EC 1.5.1.37); riboflavin reductase [NAD(P)H] (EC 1.5.1.41)
   note: natural substrates
   ids: MetaCyc RXN-12445_WOP; SABIO-RK 7291; BRENDA BR49752_WOP
11. 5,6,7,8-tetrahydromethanopterin + NAD+ = 7,8-dihydromethanopterin + NADH + H+
   enzyme: dihydromethanopterin reductase [NAD(P)+] (EC 1.5.1.47)
   note: natural substrates
   ids: MetaCyc RXN-10029_WOP; BRENDA BR50394_WOP
12. (R)-2-methylpyrrolidine + NADP+ = 2-methyl-1-pyrroline + NADPH + H+
   enzyme: 2-methyl-1-pyrroline reductase (EC 1.5.1.48)
   note: natural substrates
   ids: MetaCyc RXN-15301; BRENDA BR50854
13. nitrofurazone + NADPH + 4 H+ = 5-(hydroxyamino)furan-2-carbaldehyde semicarbazone + NADP+ + H2O
   enzyme: flavin reductase (NADPH) (EC 1.5.1.30)
   note: natural substrates
   ids: MetaCyc RXN-22622; BRENDA BS259300,BS438496
14. biopterin + NADPH + H+ = dihydrobiopterin + NADP+
   enzyme: dihydrofolate reductase (EC 1.5.1.3); pteridine reductase (EC 1.5.1.33)
   note: natural substrates
   ids: BRENDA BS426034
15. reduced electron-transfer flavoprotein + NAD+ = oxidized electron-transfer flavoprotein + NADH + H+
   enzyme:  (EC 1.5.1.M1)
   note: natural substrates, generic, protein
   ids: MetaCyc ETFCLOS-RXN
16. sulfonopine + NADP+ + H2O = S-methyl-L-methionine + pyruvate + NADPH + H+
   enzyme:  (EC 1.5.1)
   note: natural substrates
   ids: MetaCyc RXN-14860
17. L-ornithine + 2-oxoglutarate + NADPH + H+ = ornaline + NADP+ + H2O
   enzyme:  (EC 1.5.1)
   note: natural substrates
   ids: MetaCyc RXN-14880
18. 5,10-methylene-tetrahydromethanopterin (iminium form) + NADP+ = 5,10-methenyltetrahydromethanopterin + NADPH + H+
   enzyme:  (EC 1.5.1)
   note: natural substrates
   ids: MetaCyc RXN-15736
19. pseudopaline + H2O + NADP+ = N-[(3S)-3-amino-3-carboxypropyl]-L-histidine + 2-oxoglutarate + NADPH + H+
   enzyme:  (EC 1.5.1)
   note: natural substrates
   ids: MetaCyc RXN-19825
20. yersinopine + H2O + NADP+ = N-[(3S)-3-amino-3-carboxypropyl]-L-histidine + pyruvate + NADPH + H+
   enzyme:  (EC 1.5.1)
   note: natural substrates
   ids: MetaCyc RXN-19826
21. 5,10-methylenetetrahydrofolate + FADH2 = 5-methyltetrahydrofolate + FAD
   enzyme: methylenetetrahydrofolate reductase [NAD(P)H] (EC 1.5.1.20)
   note: natural substrates
   ids: BRENDA BS370225
22. 5-methyltetrahydrofolate + oxidized menadione = 5,10-methylenetetrahydrofolate + reduced menadione
   enzyme: methylenetetrahydrofolate reductase [NAD(P)H] (EC 1.5.1.20); methylenetetrahydrofolate reductase (NADPH) (EC 1.5.1.53)
   note: natural substrates, generic
   ids: BRENDA BS259231
23. 5,10-methylenetetrahydrofolate + ferredoxin = 5-methyltetrahydrofolate + reduced ferredoxin
   enzyme: methylenetetrahydrofolate reductase [NAD(P)H] (EC 1.5.1.20)
   note: natural substrates
   ids: BRENDA BS461488
24. amino acid + pyruvate + NADH + H+ = opine + NAD+ + H2O
   enzyme: Opine dehydrogenase (EC 1.5.1.28)
   note: natural substrates, generic
   ids: BRENDA BS424653
25. (R,R)-(-)-pseudoephedrine + NAD+ = (R)-2-methylimino-1-phenylpropan-1-ol + NADH + H+
   enzyme: ephedrine dehydrogenase (EC 1.5.1.18)
   note: natural substrates
   ids: BRENDA BS461423
26. 6,7-dihydropteridine + NADH = (6R)-L-erythro-5,6,7,8-tetrahydrobiopterin + NAD+
   enzyme: 6,7-dihydropteridine reductase (EC 1.5.1.34)
   note: natural substrates
   ids: BRENDA BS370829
27. DELTA1-pyrrolidine 2-carboxylate + NADH + H+ = L-pipecolate + NAD+
   enzyme: 1-piperideine-2-carboxylate/1-pyrroline-2-carboxylate reductase (NADPH) (EC 1.5.1.21)
   note: natural substrates
   ids: BRENDA BS440210
28. L-pipecolate + NAD+ = DELTA1-piperideine 6-carboxylate + NADH + H+
   enzyme: pyrroline-5-carboxylate reductase (EC 1.5.1.2)
   note: natural substrates
   ids: BRENDA BS461631
29. L-5,10-methylenetetrahydrofolate + NAD+ = 5,10-methenyl-tetrahydrofolate + NADH
   enzyme: methylenetetrahydrofolate dehydrogenase (NAD+) (EC 1.5.1.15)
   note: natural substrates
   ids: BRENDA BS259208
30. quinoid 7,8-(6H)-dihydropterin + NADH + H+ = 5,6,7,8-tetrahydropterin + NAD+
   enzyme: 6,7-dihydropteridine reductase (EC 1.5.1.34)
   note: natural substrates
   ids: BRENDA BS461675
31. 1-phenylpropan-1,2-dione + NAD+ = phenylacetylcarbinol + NADH + H+
   enzyme: ephedrine dehydrogenase (EC 1.5.1.18)
   note: natural substrates
   ids: BRENDA BS461432
32. pseudopaline + NADP+ + H2O = (2S)-2-amino-4-([(1S)-1-carboxy-2-(1H-imidazol-4-yl)ethyl]amino)butanoate + 2-oxoglutarate + NADPH + H+
   enzyme: pseudopaline synthase (EC 1.5.1.B7)
   note: natural substrates
   ids: BRENDA BR53405
33. (2S)-2-amino-4-([(1S)-1-carboxy-2-(1H-imidazol-4-yl)ethyl]amino)butanoate + oxaloacetate + NADPH + H+ = pseudopaline + NADP+ + H2O
   enzyme: pseudopaline synthase (EC 1.5.1.B7)
   note: natural substrates
   ids: BRENDA BS461417
34. folate + NADPH + H+ = 7,8-dihydrofolate + tetrahydrofolate + NADP+
   enzyme: pteridine reductase (EC 1.5.1.33)
   note: natural substrates
   ids: BRENDA BS394857
35. lumiflavin + NADPH + H+ = reduced lumiflavin + NADP+
   enzyme: flavin reductase (NADPH) (EC 1.5.1.30)
   note: natural substrates, generic
   ids: BRENDA BS440317
36. 10-formyltetrahydropteroylpentaglutamate + NADP+ + H2O = tetrahydropteroylpentaglutamate + CO2 + NADPH
   enzyme: formyltetrahydrofolate dehydrogenase (EC 1.5.1.6)
   note: natural substrates
   ids: BRENDA BS259310
37. berberine + NADPH = canadine + NADP+
   enzyme: berberine reductase (EC 1.5.1.31)
   note: natural substrates
   ids: BRENDA BS289380
38. 2 biopterin + 3 NADPH + 3 H+ = dihydrobiopterin + tetrahydrobiopterin + 3 NADP+
   enzyme: pteridine reductase (EC 1.5.1.33)
   note: natural substrates
   ids: BRENDA BS394792
39. DELTA1-pyrrolidine 2-carboxylate + NADPH + H+ = L-pipecolate + NADP+
   enzyme: 1-piperideine-2-carboxylate/1-pyrroline-2-carboxylate reductase (NADPH) (EC 1.5.1.21)
   note: natural substrates
   ids: BRENDA BS440211
40. N2-(D-1-carboxyethyl)-L-ornithine + NADP+ + H2O = L-ornithine + pyruvate + NADPH
   enzyme: D-octopine dehydrogenase (EC 1.5.1.11); D-lysopine dehydrogenase (EC 1.5.1.16)
   note: natural substrates
   ids: BRENDA BS259212
41. 10-formyl-dihydrofolate + NADPH + H+ = 10-formyl-tetrahydrofolate + NADP+
   enzyme: dihydrofolate reductase (EC 1.5.1.3)
   note: natural substrates
   ids: BRENDA BS454140
42. 1-pyrroline-(4R)-hydroxy-2-carboxylate + NADPH + H+ = (4R)-hydroxy-L-proline + NADP+
   enzyme: 1-piperideine-2-carboxylate/1-pyrroline-2-carboxylate reductase [NAD(P)H] (EC 1.5.1.1); 1-piperideine-2-carboxylate/1-pyrroline-2-carboxylate reductase (NADPH) (EC 1.5.1.21)
   note: natural substrates
   ids: BRENDA BS440064
43. 2-methyl-1-pyrroline + NADPH + H+ = (R)-2-methylpyrrolidine + (S)-2-methylpyrrolidine + NADP+
   enzyme: 2-methyl-1-pyrroline reductase (EC 1.5.1.48)
   note: natural substrates
   ids: BRENDA BS429142
44. 10-formyltetrahydropteroylhexaglutamate + NADP+ + H2O = tetrahydropteroylhexaglutamate + CO2 + NADPH
   enzyme: formyltetrahydrofolate dehydrogenase (EC 1.5.1.6)
   note: natural substrates
   ids: BRENDA BS259311
45. L-ornithine + 2-oxoglutarate + NADPH = N2-(1,3-dicarboxypropyl)-L-ornithine + NADP+ + H2O
   enzyme: D-nopaline dehydrogenase (EC 1.5.1.19)
   note: natural substrates
   ids: BRENDA BS259221
46. yersinopine + NADP+ + H2O = (2S)-2-amino-4-([(1S)-1-carboxy-2-(1H-imidazol-4-yl)ethyl]amino)butanoate + pyruvate + NADPH + H+
   enzyme: yersinopine synthase (EC 1.5.1.B8)
   note: natural substrates
   ids: BRENDA BR53406
47. 7,8-dihydromonapterin + NADPH + H+ = 5,6,7,8-tetrahydromoapterin + NADP+
   enzyme: dihydromonapterin reductase (EC 1.5.1.50)
   note: natural substrates
   ids: BRENDA BS461498
48. dihydromonapterin + NADPH + H+ = tetrahydromoapterin + NADP+
   enzyme: dihydromonapterin reductase (EC 1.5.1.50)
   note: natural substrates
   ids: BRENDA BS461583
49. 5,10-methylenetetrahydrofolate + reduced acceptor = 5-methyltetrahydrofolate + oxidized acceptor
   enzyme: methylenetetrahydrofolate reductase [NAD(P)H] (EC 1.5.1.20)
   note: natural substrates, generic
   ids: BRENDA BS287640
50. lanthionine ketimine + NADPH + H+ = thiomorpholine-3,5-dicarboxylate
   enzyme: thiomorpholine-carboxylate dehydrogenase (EC 1.5.1.25)
   note: natural substrates
   ids: BRENDA BS461637
51. aminoethyl cysteine ketimine + NADPH + H+ = thiomorpholine-3-carboxylate
   enzyme: thiomorpholine-carboxylate dehydrogenase (EC 1.5.1.25)
   note: natural substrates
   ids: BRENDA BS461521